DUSP6
Organism: Homo sapiens
Identifier: Q16828
Protein name: Dual specificity protein phosphatase 6

Regulation collected from pathway and interaction resources:
MAPK1 (Mitogen-activated protein kinase 1) activates or inhibits DUSP6 [HINT, HPRD, HPRD-phos, IntAct, Kinexus, LMPID, PhosphoNetworks, PhosphoPoint, PhosphoSite, REACH, RLIMS-P, SIGNOR, Sparser, Wang, iPTMnet, phosphoELM; PMID 12840032, 18060821, 27880917, 9535927, 9596579, 15632084, 10811804, 16567630, 17046812, 22521266]
MAPK3 (Mitogen-activated protein kinase 3) activates or inhibits DUSP6 [HINT, HPRD, IntAct, Kinexus, PhosphoNetworks, PhosphoPoint, PhosphoSite, SIGNOR, Wang, iPTMnet, phosphoELM; PMID 12840032, 27880917, 32707033, 9535927, 15632084]
FOXO3 (Forkhead box protein O3) activates DUSP6 [SPIKE; PMID 17452451]
ZBTB16 (Zinc finger and BTB domain-containing protein 16) activates DUSP6 [SPIKE; PMID 19723763]
Signalling regulators without a cited paper, each activates DUSP6: MAPK14, MAPK8 [Wang]
Signalling regulators without a cited paper, each acts on DUSP6: TGFBR1 [PhosphoPoint]
ETS2 (Protein C-ets-2) induces transcription of DUSP6 [ExTRI, NTNU.Curated; PMID 18321244, 18848526]
CTNNB1 (Catenin beta-1) induces transcription of DUSP6 [TFactS; PMID 15592430]
E2F4 (Transcription factor E2F4) regulates transcription of DUSP6 [HTRIdb; PMID 17531812]
ESR1 (Estrogen receptor) regulates transcription of DUSP6 [HTRIdb; PMID 18414489]
ETS1 (Protein C-ets-1) induces transcription of DUSP6 [ARACNe-GTEx, ExTRI, NTNU.Curated, PAZAR, TRRUST, DoRothEA confidence A; PMID 20097731]
ETV3 (ETS translocation variant 3) represses transcription of DUSP6 [SIGNOR; PMID 22028473]
ETV4 (ETS translocation variant 4) induces transcription of DUSP6 [ExTRI, NTNU.Curated, ReMap, DoRothEA confidence D; PMID 20346941]
FOXP3 (Forkhead box protein P3) regulates transcription of DUSP6 [HTRIdb; PMID 20554955]
MYB (Transcriptional activator Myb) induces transcription of DUSP6 [ExTRI, NTNU.Curated; PMID 24978307]
WT1 (Wilms tumor protein) induces transcription of DUSP6 [ExTRI, GEREDB, NTNU.Curated; PMID 18644985]
Transcription factors without a cited paper, each regulates transcription of DUSP6: FOXO3 [TFe, DoRothEA confidence A]
hsa-miR-101* targets the mRNA of DUSP6 [miRTarBase; PMID 37300650]
hsa-miR-125b targets the mRNA of DUSP6 [miRTarBase; PMID 25001178]
hsa-miR-181a-5p targets the mRNA of DUSP6 [miRTarBase; PMID 17382377]
Small molecules without a cited paper, each acts on DUSP6: 11707110, 444795 [CancerDrugsDB]
Phosphorylation at Ser159 by MAPK1 [HPRD, KEA, PhosphoNetworks, PhosphoSite, REACH, SIGNOR, Sparser, phosphoELM; PMID 15632084, 22521266]; MAPK3 [HPRD, KEA, PhosphoNetworks, PhosphoSite, SIGNOR, phosphoELM; PMID 15632084]
Phosphorylation at Ser174 by MAPK3 [PhosphoSite]
Phosphorylation at Ser197 by MAPK3 [HPRD, KEA, PhosphoNetworks, PhosphoSite, SIGNOR; PMID 15632084]; MAPK1 [HPRD, KEA, PhosphoNetworks, PhosphoSite, RLIMS-P, SIGNOR; PMID 15632084]
Phosphorylation at Ser300 by MAPK3 [PhosphoSite]
Binding partners, no direction known: MDFI [HPRD, SPIKE; PMID 16189514, 16713569]; RARA [KEGG]; TEX11 [HPRD, SPIKE; PMID 16189514, 16713569]

Intercellular roles and location: intracellular
SignaLink pathways: Receptor tyrosine kinase